L-histidine degradation into L-glutamate in Burkholderia orbicola (strain MC0-3)

Class: Amino-acid degradation

Sub-pathway: N-formimidoyl-L-glutamate from L-histidine
Step 1 of 3: Histidine ammonia-lyase, gene hutH (Bcenmc03_2189), UniProt B1JV50, EC 4.3.1.3
  L-histidine = trans-urocanate + NH4(+) [RHEA:21232]
  Location: Cytoplasm
  Evidence for the pathway: by sequence model
Step 3 of 3: Imidazolonepropionase, gene hutI (Bcenmc03_2185), UniProt B1JV46, EC 3.5.2.7
  4-imidazolone-5-propanoate + H2O = N-formimidoyl-L-glutamate [RHEA:23660]
  Cofactors: Zn(2+), Fe(3+)
  Location: Cytoplasm
  Evidence for the pathway: by sequence model
